Organism: Mus musculus
Source: PhosphoSitePlus regulatory sites

Modified sites with a known effect (1):
- S67 phosphorylation: TSASRRVsFADSLGF | function: molecular association, regulation | protein binding: PPA1 (disrupted) | PMID 24244723

Protein: Ppp1r3a (protein phosphatase 1, regulatory subunit 3A)
Protein type: Membrane protein, integral; Protein phosphatase, regulatory subunit
UniProt: Q99MR9
